Lee2018 - Avian human half-saturated incidence (HSI) model (BioModels BIOMD0000000717)

Organism: Aves; H5N6 subtype; Homo sapiens
Publication: doi:10.1016/j.idm.2018.03.004
Annotated as: NCIT:C3439, EFO:0005222

Compartments: Bird Population (size 1) ; Human Population (size 1) 

Species
- Susceptible bird (S_b) [Bird Population]: symbol S_b; initial 244956
- Infected bird (I_b) [Bird Population]: symbol I_b; initial 36485
- Susceptible human (S_h) [Bird Population]: symbol S_h; initial 171977
- Infected Human (I_a) [Bird Population]: symbol I_a; initial 0

Reactions
1. Birth of susceptible bird population: (nothing) => Susceptible bird (S_b) [Bird Population]
   rate = compartment * Constant_flux__irreversible(LAMBDA_b)
2. Natural death of susceptible bird population: Susceptible bird (S_b) [Bird Population] => (nothing)
   rate = compartment * mu_b * S_b
   EFO:0000480
3. Infection of susceptible bird population: Susceptible bird (S_b) [Bird Population] => Infected bird (I_b) [Bird Population]
   modifier: Infected bird (I_b) [Bird Population]
   rate = compartment * Rate_for_reaction_3(beta_b, S_b, I_b, H_b)
   NCIT:C128320
4. Disease related death of infected bird population: Infected bird (I_b) [Bird Population] => (nothing)
   rate = compartment * delta_b * I_b
   EFO:0000480
5. Natural death of infected bird population: Infected bird (I_b) [Bird Population] => (nothing)
   rate = compartment * mu_b * I_b
   EFO:0000480
6. Birth of susceptible human population: (nothing) => Susceptible human (S_h) [Bird Population]
   rate = compartment * Constant_flux__irreversible(LAMBDA_h)
7. Natural death of susceptible human population: Susceptible human (S_h) [Bird Population] => (nothing)
   rate = compartment * mu_h * S_h
   EFO:0000480
8. Infection of susceptible human population: Susceptible human (S_h) [Bird Population] => Infected Human (I_a) [Bird Population]
   modifier: Infected bird (I_b) [Bird Population] (raises the rate)
   rate = compartment * Rate_for_reaction_8__1(beta_bh, S_h, I_b, H_bh)
   NCIT:C128320
9. Disease related death of infected human population: Infected Human (I_a) [Bird Population] => (nothing)
   rate = compartment * d * I_a
   EFO:0000480
10. Natural death of infected human ppopulation: Infected Human (I_a) [Bird Population] => (nothing)
   rate = compartment * mu_h * I_a
   EFO:0000480

Rules and equations
- Nb = S_b + I_b
- Nh = S_h + I_a
- LAMBDA_b = 2060 / 365
- LAMBDA_h = 23.7 * ModelValue_1 / 365000
- mu_b = 1 / (2 * 365)
- mu_h = 1 / (69.2 * 365)
- beta_bh = 16 / (108 * 1000000 * 912.5)
- beta_b = 45685 / (439197 * 30)
- beta_v = 45685 / (2 * 439197 * 30)
- d = 6 / (108 * 1000000 * 912.5)
- delta_b = 45682 / (439197 * 30)

Functions
- Constant_flux__irreversible(v) = v
- Rate_for_reaction_3(beta_b, S_b, I_b, H_b) = beta_b * S_b * I_b / (H_b + I_b)
- Rate_for_reaction_8__1(beta_bh, S_h, I_b, H_bh) = beta_bh * S_h * I_b / (H_bh + I_b)

Parameters
H_b = 180000; H_bh = 120000; H_v = 850; p = 0; phi = 0; gamma_b = 0.003; c = 0; q = 0; ModelValue_1 (Initial for Nh) = 171977

Initial assignments
- ModelValue_1 = Nh